SC 51089
Homo sapiens, Comparative Toxicogenomics Database, MeSH C086836

Effects on cell and tissue processes:
- SC 51089 promotes the reaction [APP protein modified form results in decreased cellular metabolic process], in Neurons, Cell Line, Tumor (PMID 28721267)
